Pathway figure: VNN1‐pantetheinase metabolic pathway
Paper: Revealing VNN1: An Emerging and Promising Target for Inflammation and Redox Balance. Linxi Lv, et al. Immun Inflamm Dis. 2025 Oct;13(10). PMC12521874, F1
Text mining of the figure suggests these Homo sapiens genes: VNN1, ATP8A2, WDTC1, SLCO6A1, GSTK1, GSTA1, GSTA2, GSTA3, GSTA4, GSTA5, GSTM1, GSTM2, GSTM3, GSTM4, GSTM5, GSTO1, GSTO2, GSTP1, GSTT1, GSTT2, GSTZ1, GSTT2B, NDUFAB1, CPAT1, GPX1, GPX2, GPX3, GPX4, GPX5, GPX6, GPX7, GPX8

Caption: Schematic diagram of the VNN1‐pantetheinase metabolic pathway. VNN1 catalyzes the hydrolysis of pantetheine to generate pantothenic acid and cysteamine. Pantothenic acid is subsequently recycled through the CoA biosynthesis pathway, while cysteamine is metabolized to cysteine in vivo. γ‐GCS (γ‐glutamylcysteine synthetase) serves as the rate‐limiting enzyme in glutathione (GSH) biosynthesis. The redox homeostasis between reduced GSH and oxidized glutathione (GSSG) is maintained through the catalytic activities of GST (glutathione S‐transferase) and GPx (glutathione peroxidase)
